Sodium/potassium/calcium exchanger 3 (gene SLC24A3, UniProt Q9HC58, HMDBP03141, locus 20p13); also called Na(+)/K(+)/Ca(2+)-exchange protein 3, Solute carrier family 24 member 3

Organism: Homo sapiens
Location: Membrane; Multi-pass membrane protein
General function: Involved in transmembrane transport
Specific function: Transports 1 Ca(2+) and 1 K(+) in exchange for 4 Na(+)
Domains: Na_Ca_ex (PF01699)

Associated metabolites
Calcium; Sodium

Gene Ontology
Component: cell part; integral to membrane; intrinsic to membrane; membrane part
Process: transmembrane transport; transport; establishment of localization

References
PMID 11780052, PMID 11294880